Pentose phosphate pathway in Streptococcus pneumoniae serotype 2 (strain D39 / NCTC 7466)

Class: Carbohydrate degradation

Sub-pathway: D-ribose 5-phosphate from D-ribulose 5-phosphate (non-oxidative stage)
Step 1 of 1: Ribose-5-phosphate isomerase A, gene rpiA (SPD_0723), UniProt Q04L82, EC 5.3.1.6
  aldehydo-D-ribose 5-phosphate = D-ribulose 5-phosphate [RHEA:14657]
  Function: Catalyzes the reversible conversion of ribose-5-phosphate to ribulose 5-phosphate.
  Evidence for the pathway: by sequence model
